citrus pectin
Rattus norvegicus, Comparative Toxicogenomics Database, MeSH C586814

Citrus pectin results in decreased expression of protein:
- Lgals3 (PMID 38522819)

Interactions in context:
- [citrus pectin co-treated with Cisplatin] results in increased expression of and results in increased activity of CAT protein (PMID 38522819)
- [citrus pectin co-treated with Cisplatin] results in increased localization of LGALS3 protein (PMID 38522819)

Effects on cell and tissue processes:
- [citrus pectin co-treated with Cisplatin] results in increased negative regulation of oxidative phosphorylation, in Heart, Mitochondria (PMID 38522819)
- [citrus pectin co-treated with Cisplatin] results in increased positive regulation of lipid catabolic process, in Kidney (PMID 38522819)
- citrus pectin results in increased positive regulation of lipid catabolic process, in Heart (PMID 38522819)
